MKRN1 (makorin ring finger protein 1)
Signalling relations curated in SPIKE. Organism: Homo sapiens.

- Interacts with: EXOSC8 (Y2H) [PMID 15231747, 17145710]